Pathway figure: Beyond Lipid-Lowering: Effects of Statins on Cardiovascular and Cerebrovascular Diseases and Cancer
Paper: Beyond Lipid-Lowering: Effects of Statins on Cardiovascular and Cerebrovascular Diseases and Cancer. Yoichi Morofuji, et al. Pharmaceuticals (Basel). 2022 Feb;15(2):151. PMC8877351, F2

Caption: Action of cholesterol and statins on the isoprenoid biosynthesis pathway.
